Pyrimidine metabolism

ModelSEED model template for Gram-negative bacteria, version 7. Each reaction is followed by the functional roles that bring it into a model.

ATP + 2'-Deoxy-5-hydroxymethylcytidine-5'-diphosphate => ADP + 2'-Deoxy-5-hydroxymethylcytidine-5'-triphosphate (rxn00107; conditional)
  requires: Nucleoside diphosphate kinase (EC 2.7.4.6)
ADP + 2'-Deoxy-5-hydroxymethylcytidine-5'-diphosphate <=> ATP + H+ + 5-Hydroxymethyldeoxycytidylate (rxn00108; conditional)
H2O + 5-10-Methylenetetrahydrofolate + dCMP <=> Tetrahydrofolate + 5-Hydroxymethyldeoxycytidylate (rxn01223; conditional)
  requires: Deoxycytidylate 5-hydroxymethyltransferase (EC 2.1.2.8)
H2O + UDP => Phosphate + 2 H+ + UMP (rxn00116; conditional)
  requires: Putative periplasmic protein YibQ, distant homology with nucleoside diphosphatase and polysaccharide deacetylase
ATP + H+ + UMP <=> ADP + UDP (rxn00119; conditional)
  requires: Uridylate kinase (EC 2.7.4.-) OR Uridine monophosphate kinase (EC 2.7.4.22) OR Uridylate kinase (EC 2.7.4.22)
ATP + UDP <=> ADP + UTP (rxn00117; conditional)
  requires: Nucleoside diphosphate kinase (EC 2.7.4.6)
H2O + UTP => Phosphate + UDP + H+ (rxn00120; conditional)
H2O + CMP <=> ribose-5-phosphate + Cytosine (rxn00362; conditional)
  requires: Pyrimidine/purine nucleotide 5'-monophosphate nucleosidase PpnN (EC 3.2.2.4) (EC 3.2.2.10)
H2O + H+ + Cytosine => NH3 + Uracil (rxn00717; conditional)
  requires: Cytosine deaminase (EC 3.5.4.1)
Uracil + ribose-5-phosphate => H2O + Pseudouridine 5'-phosphate (rxn00776; conditional)
  requires: (Pseudouridine 5'-phosphate glycosidase AND Pseudouridine 5'-phosphate glycosidase (EC 4.2.1.70)) OR Ribosomal small subunit pseudouridine synthase A (EC 4.2.1.70) OR tRNA pseudouridine synthase B (EC 4.2.1.70) OR Ribosomal large subunit pseudouridine synthase D (EC 4.2.1.70) OR Ribosomal large subunit pseudouridine synthase A (EC 4.2.1.70) OR Ribosomal large subunit pseudouridine synthase B (EC 4.2.1.70) OR Ribosomal large subunit pseudouridine synthase C (EC 4.2.1.70) OR tRNA pseudouridine synthase A (EC 4.2.1.70)
ATP + Pseudouridine => ADP + H+ + Pseudouridine 5'-phosphate (rxn02375; conditional)
  requires: Pseudouridine kinase (EC 2.7.1.83)
H2O + CMP => Phosphate + Cytidine (rxn00363; conditional)
  requires: 5'-nucleotidase (EC 3.1.3.5) OR 5-nucleotidase SurE (EC 3.1.3.5) OR Exopolyphosphatase (EC 3.6.1.11)
ATP + Cytidine => ADP + CMP + H+ (rxn00365; conditional)
  requires: Uridine kinase (EC 2.7.1.48) [C1] OR Uridine kinase (EC 2.7.1.48)
ATP + CMP + H+ <=> ADP + CDP (rxn00364; conditional)
  requires: Cytidylate kinase (EC 2.7.4.14) OR Cytidylate kinase (EC 2.7.4.25)
H2O + CDP => Phosphate + CMP + 2 H+ (rxn00366; conditional)
  requires: Putative periplasmic protein YibQ, distant homology with nucleoside diphosphatase and polysaccharide deacetylase
H2O + 2 ATP + L-Glutamine + H2CO3 => 2 ADP + Phosphate + L-Glutamate + 2 H+ + Carbamoylphosphate (rxn00414; conditional)
  requires: Carbamoyl-phosphate synthase small chain (EC 6.3.5.5) AND Carbamoyl-phosphate synthase large chain (EC 6.3.5.5) AND Carbamoyl-phosphate synthase large chain B (EC 6.3.5.5)
L-Aspartate + Carbamoylphosphate => Phosphate + H+ + N-Carbamoyl-L-aspartate (rxn01018; conditional)
  requires: Aspartate carbamoyltransferase (EC 2.1.3.2) OR Aspartate carbamoyltransferase regulatory chain (PyrI)
H2O + S-Dihydroorotate <=> H+ + N-Carbamoyl-L-aspartate (rxn01465; conditional)
  requires: Dihydroorotase (EC 3.5.2.3)
H+ + Orotidylic acid => CO2 + UMP (rxn00710; conditional)
  requires: Orotidine 5'-phosphate decarboxylase (EC 4.1.1.23)
H2O + UMP => Phosphate + Uridine (rxn00708; conditional)
  requires: 5'-nucleotidase (EC 3.1.3.5) OR 5-nucleotidase SurE (EC 3.1.3.5) OR Exopolyphosphatase (EC 3.6.1.11)
ATP + Uridine => ADP + H+ + UMP (rxn00709; conditional)
  requires: Uridine kinase (EC 2.7.1.48) [C1] OR Uridine kinase (EC 2.7.1.48)
Uracil + PRPP => PPi + H+ + UMP (rxn00711; conditional)
  requires: Pyrimidine operon regulatory protein PyrR AND Uracil phosphoribosyltransferase (EC 2.4.2.9)
O2 + Uracil + FMNH2 => FMN + (Z)-3-Ureidoacrylate peracid + H+ (rxn16776; conditional)
  requires: Pyrimidine monooxygenase RutA (EC 1.14.99.46)
H2O + (Z)-3-Ureidoacrylate peracid <=> H+ + Carbamate + (Z)-3-Peroxyaminoacrylate (rxn16794; conditional)
  requires: Peroxyureidoacrylate/ureidoacrylate amidohydrolase RutB (EC 3.5.1.110)
Aminoacrylate + H+ => (Z)-3-Peroxyaminoacrylate (rxn16828; conditional)
  requires: Putative aminoacrylate peracid reductase RutC @ RidA/YER057c/UK114 superfamily protein AND Putative aminoacrylate peracid reductase RutC
H2O + UppppU => UTP + H+ + UMP (rxn00714; conditional)
  requires: Bis(5'-nucleosyl)-tetraphosphatase (asymmetrical) (EC 3.6.1.17)
UTP + Cytidine => UDP + CMP + H+ (rxn00368; conditional)
  requires: Uridine kinase (EC 2.7.1.48) [C1] OR Uridine kinase (EC 2.7.1.48)
NAD + Hydrouracil <=> NADH + H+ + Uracil (rxn00719; conditional)
  requires: NAD-dependent dihydropyrimidine dehydrogenase subunit PreT (EC 1.3.1.1) AND NAD-dependent dihydropyrimidine dehydrogenase subunit PreA (EC 1.3.1.1)
NADP + Hydrouracil <=> NADPH + H+ + Uracil (rxn00720; conditional)
  requires: Dihydropyrimidine dehydrogenase [NADP+] (EC 1.3.1.2)
Phosphate + Uridine <=> Uracil + Ribose 1-phosphate (rxn01366; conditional)
  requires: Pyrimidine-nucleoside phosphorylase (EC 2.4.2.2) OR Uridine phosphorylase (EC 2.4.2.3) OR Uridine phosphorylase
Phosphate + Cytidine <=> Cytosine + Ribose 1-phosphate (rxn01648; conditional)
  requires: Pyrimidine-nucleoside phosphorylase (EC 2.4.2.2)
H2O + Cytidine <=> D-Ribose + Cytosine (rxn01541; conditional)
  requires: Non-specific ribonucleoside hydrolase RihC AND Pyrimidine-specific ribonucleoside hydrolase RihA (EC 3.2.-.-) AND Pyrimidine-specific ribonucleoside hydrolase RihB (EC 3.2.2.8) AND Pyrimidine-specific ribonucleoside hydrolase RihA
H2O + H+ + 5-Methylcytosine => NH3 + Thymine (rxn01025; conditional)
  requires: Cytosine deaminase (EC 3.5.4.1)
NAD + Dihydrothymine <=> NADH + H+ + Thymine (rxn01027; conditional)
  requires: NAD-dependent dihydropyrimidine dehydrogenase subunit PreT (EC 1.3.1.1) AND NAD-dependent dihydropyrimidine dehydrogenase subunit PreA (EC 1.3.1.1)
NADP + Dihydrothymine <=> NADPH + H+ + Thymine (rxn01028; conditional)
  requires: Dihydropyrimidine dehydrogenase [NADP+] (EC 1.3.1.2)
Phosphate + Thymidine <=> Thymine + deoxyribose-1-phosphate (rxn01146; conditional)
  requires: Pyrimidine-nucleoside phosphorylase (EC 2.4.2.2) OR Thymidine phosphorylase (EC 2.4.2.4)
Phosphate + Deoxyuridine <=> Uracil + deoxyribose-1-phosphate (rxn01799; conditional)
  requires: Purine nucleoside phosphorylase (EC 2.4.2.1) OR Pyrimidine-nucleoside phosphorylase (EC 2.4.2.2)
O2 + S-Dihydroorotate => H2O2 + Orotate (rxn01360; conditional)
NAD + S-Dihydroorotate <=> NADH + H+ + Orotate (rxn01361; conditional)
  requires: Dihydroorotate dehydrogenase (NAD(+)), electron transfer subunit (EC 1.3.1.14) OR Dihydroorotate dehydrogenase (NAD(+)), catalytic subunit (EC 1.3.1.14)
PRPP + Orotate => PPi + H+ + Orotidylic acid (rxn01362; conditional)
  requires: Orotate phosphoribosyltransferase (EC 2.4.2.10)
H2O + Hydrouracil => H+ + 3-Ureidopropanoate (rxn01626; conditional)
  requires: Dihydropyrimidinase (EC 3.5.2.2)
H2O + 2 H+ + 3-Ureidopropanoate => CO2 + NH3 + beta-Alanine (rxn00654; conditional)
  requires: Beta-ureidopropionase (EC 3.5.1.6)
H2O + Dihydrothymine => H+ + 3-Ureidoisobutyrate (rxn02190; conditional)
  requires: Dihydropyrimidinase (EC 3.5.2.2)
H2O + 2 H+ + 3-Ureidoisobutyrate => CO2 + NH3 + 3-Aminoisobutanoate (rxn03188; conditional)
  requires: Beta-ureidopropionase (EC 3.5.1.6)
H2O + 2',3'-Cyclic UMP => H+ + 3'-UMP (rxn02522; conditional)
  requires: 2',3'-cyclic-nucleotide 2'-phosphodiesterase (EC 3.1.4.16)
H2O + 3'-UMP => Phosphate + Uridine (rxn01367; conditional)
UTP + Uridine => UDP + H+ + UMP (rxn00712; conditional)
  requires: Uridine kinase (EC 2.7.1.48) [C1] OR Uridine kinase (EC 2.7.1.48) OR Uridine kinase, type 2 (EC 2.7.1.48)
GTP + Uridine => GDP + H+ + UMP (rxn00713; conditional)
  requires: Uridine kinase (EC 2.7.1.48) [C1] OR Uridine kinase (EC 2.7.1.48)
ITP + Uridine <=> H+ + IDP + UMP (rxn00715; conditional)
  requires: Uridine kinase (EC 2.7.1.48) [C1] OR Uridine kinase (EC 2.7.1.48)
ITP + Cytidine <=> CMP + H+ + IDP (rxn00707; conditional)
  requires: Uridine kinase (EC 2.7.1.48)
H2O + 2',3'-Cyclic CMP => H+ + 3'-CMP (rxn02762; conditional)
  requires: 2',3'-cyclic-nucleotide 2'-phosphodiesterase (EC 3.1.4.16)
H2O + 3'-CMP => Phosphate + Cytidine (rxn01704; conditional)
GTP + Cytidine => GDP + CMP + H+ (rxn00369; conditional)
  requires: Uridine kinase (EC 2.7.1.48) [C1] OR Uridine kinase (EC 2.7.1.48)
H2O + H+ + Malonylurea <=> Malonuric acid (rxn06105; conditional)
H2O + Malonuric acid <=> H+ + Urea + Malonate (rxn07445; conditional)
2 H2O + 5-Methylbarbiturate <=> 2 H+ + Urea + Methylmalonate (rxn11578; conditional)
Fumarate + S-Dihydroorotate <=> Succinate + Orotate (rxn13251; gapfilling)
S-Dihydroorotate + Chinone <=> Orotate + Quinol (rxn14299; conditional)
NADP + Hydracrylic acid <=> NADPH + H+ + 3-Oxopropanoate (rxn16149; conditional)
  requires: 3-hydroxypropionate dehydrogenase (EC 1.1.1.298) AND Probable malonic semialdehyde reductase RutE (EC 1.1.1.298)
H2O + H+ + Aminoacrylate <=> NH3 + 3-Oxopropanoate (rxn16829; conditional)
  requires: Possible hydrolase or acyltransferase RutD in novel pyrimidine catabolism pathway
H2O + Ureidoacrylate => H+ + Carbamate + Aminoacrylate (rxn16826; conditional)
  requires: Peroxyureidoacrylate/ureidoacrylate amidohydrolase RutB (EC 3.5.1.110)
H2O + CTP => PPi + CMP + 2 H+ (rxn00367; conditional)
  requires: Nucleoside triphosphate pyrophosphohydrolase MazG (EC 3.6.1.8)
H2O + CTP + H+ => NH3 + UTP (rxn00407; conditional)
  requires: Deoxycytidine triphosphate deaminase (EC 3.5.4.13)
ATP + NH3 + UTP => ADP + Phosphate + CTP + 2 H+ (rxn00410; conditional)
  requires: CTP synthase (EC 6.3.4.2)
H2O + CTP => Phosphate + H+ + CDP (rxn00408; conditional)
ATP + CDP <=> ADP + CTP (rxn00409; conditional)
  requires: Nucleoside diphosphate kinase (EC 2.7.4.6)
CTP + trdrd => H2O + dCTP + trdox (rxn05235; conditional)
  requires: Ribonucleotide reductase of class III (anaerobic), large subunit (EC 1.17.4.2)
H2O + dCTP => PPi + 2 H+ + dCMP (rxn01222; conditional)
H2O + H+ + dCMP => NH3 + dUMP (rxn01217; conditional)
  requires: dCMP deaminase (EC 3.5.4.12)
ATP + H+ + dUMP <=> ADP + dUDP (rxn01517; conditional)
  requires: Thymidylate kinase (EC 2.7.4.9)
ATP + dUDP <=> ADP + dUTP (rxn01678; conditional)
  requires: Nucleoside diphosphate kinase (EC 2.7.4.6)
H2O + dUTP => PPi + 2 H+ + dUMP (rxn01519; conditional)
  requires: Deoxyuridine 5'-triphosphate nucleotidohydrolase (EC 3.6.1.23)
5-10-Methylenetetrahydrofolate + dUMP => dTMP + Dihydrofolate (rxn01520; conditional)
  requires: Thymidylate synthase (EC 2.1.1.45)
H2O + dTMP => Phosphate + Thymidine (rxn01145; conditional)
  requires: 5'-nucleotidase (EC 3.1.3.5) OR 5-nucleotidase SurE (EC 3.1.3.5) OR Exopolyphosphatase (EC 3.6.1.11)
ATP + Thymidine => ADP + H+ + dTMP (rxn01143; conditional)
  requires: Thymidine kinase (EC 2.7.1.21)
ATP + H+ + dTMP <=> ADP + dTDP (rxn01513; conditional)
  requires: Thymidylate kinase (EC 2.7.4.9)
H2O + dTDP => Phosphate + 2 H+ + dTMP (rxn01511; conditional)
H2O + ATP + L-Glutamine + UTP => ADP + Phosphate + L-Glutamate + CTP + 2 H+ (rxn00412; conditional)
  requires: CTP synthase (EC 6.3.4.2)
H2O + UTP => PPi + 2 H+ + UMP (rxn00463; conditional)
  requires: Nucleoside triphosphate pyrophosphohydrolase MazG (EC 3.6.1.8)
dATP + Uridine <=> H+ + UMP + dADP (rxn01129; conditional)
  requires: Uridine kinase (EC 2.7.1.48) [C1] OR Uridine kinase (EC 2.7.1.48) OR Uridine kinase, type 2 (EC 2.7.1.48)
dATP + Cytidine <=> CMP + H+ + dADP (rxn01128; conditional)
  requires: Uridine kinase (EC 2.7.1.48) [C1] OR Uridine kinase (EC 2.7.1.48) OR Uridine kinase, type 2 (EC 2.7.1.48)
H2O + Uridine <=> Uracil + D-Ribose (rxn00797; conditional)
  requires: Non-specific ribonucleoside hydrolase RihC AND Pyrimidine-specific ribonucleoside hydrolase RihA (EC 3.2.-.-) AND Pyrimidine-specific ribonucleoside hydrolase RihB (EC 3.2.2.8) AND Pyrimidine-specific ribonucleoside hydrolase RihA
H2O + dCMP => Phosphate + Deoxycytidine (rxn01218; conditional)
  requires: 5'-nucleotidase (EC 3.1.3.5) OR 5-nucleotidase SurE (EC 3.1.3.5) OR Nucleotidase YfbR, HD superfamily OR Exopolyphosphatase (EC 3.6.1.11)
ATP + Deoxycytidine => ADP + H+ + dCMP (rxn01220; conditional)
  requires: Deoxycytidine kinase (EC 2.7.1.74)
ATP + H+ + dCMP <=> ADP + dCDP (rxn01219; conditional)
  requires: Cytidylate kinase (EC 2.7.4.14) OR Cytidylate kinase (EC 2.7.4.25)
H2O + dCDP => Phosphate + 2 H+ + dCMP (rxn01221; conditional)
H2O + H+ + Cytidine => NH3 + Uridine (rxn01368; conditional)
  requires: Cytidine deaminase (EC 3.5.4.5)
dGTP + Uridine <=> H+ + UMP + dGDP (rxn01370; conditional)
  requires: Uridine kinase (EC 2.7.1.48) [C1] OR Uridine kinase (EC 2.7.1.48) OR Uridine kinase, type 2 (EC 2.7.1.48)
dGTP + Cytidine <=> CMP + H+ + dGDP (rxn01510; conditional)
  requires: Uridine kinase (EC 2.7.1.48) [C1] OR Uridine kinase (EC 2.7.1.48) OR Uridine kinase, type 2 (EC 2.7.1.48)
ATP + dTDP <=> ADP + TTP (rxn01512; conditional)
  requires: Nucleoside diphosphate kinase (EC 2.7.4.6)
H2O + TTP => Phosphate + H+ + dTDP (rxn01514; conditional)
TTP + Cytidine => CMP + H+ + dTDP (rxn01515; conditional)
  requires: Uridine kinase (EC 2.7.1.48) [C1] OR Uridine kinase (EC 2.7.1.48) OR Uridine kinase, type 2 (EC 2.7.1.48)
Uridine + TTP => H+ + UMP + dTDP (rxn01516; conditional)
  requires: Uridine kinase (EC 2.7.1.48) [C1] OR Uridine kinase (EC 2.7.1.48) OR Uridine kinase, type 2 (EC 2.7.1.48)
Uridine + dCTP <=> H+ + UMP + dCDP (rxn01674; conditional)
  requires: Uridine kinase (EC 2.7.1.48) [C1] OR Uridine kinase (EC 2.7.1.48) OR Uridine kinase, type 2 (EC 2.7.1.48)
ATP + dCDP <=> ADP + dCTP (rxn01673; conditional)
  requires: Nucleoside diphosphate kinase (EC 2.7.4.6)
H2O + H+ + dCTP => NH3 + dUTP (rxn01672; conditional)
  requires: Deoxycytidine triphosphate deaminase (EC 3.5.4.13)
H2O + dUTP => Phosphate + H+ + dUDP (rxn01677; conditional)
UDP + trdrd => H2O + dUDP + trdox (rxn06075; conditional)
  requires: (Ribonucleotide reductase of class Ia (aerobic), beta subunit (EC 1.17.4.1) AND Ribonucleotide reductase of class Ia (aerobic), alpha subunit (EC 1.17.4.1)) OR (Ribonucleotide reductase of class Ib (aerobic), alpha subunit (EC 1.17.4.1) AND Ribonucleotide reductase of class Ib (aerobic), beta subunit (EC 1.17.4.1)) OR Ribonucleotide reduction protein NrdI
UTP + trdrd => H2O + dUTP + trdox (rxn05236; conditional)
  requires: Ribonucleotide reductase of class III (anaerobic), large subunit (EC 1.17.4.2)
Uridine + dUTP <=> H+ + UMP + dUDP (rxn01679; conditional)
  requires: Uridine kinase (EC 2.7.1.48) [C1] OR Uridine kinase (EC 2.7.1.48) OR Uridine kinase, type 2 (EC 2.7.1.48)
ATP + Deoxyuridine => ADP + H+ + dUMP (rxn01518; conditional)
  requires: Thymidine kinase (EC 2.7.1.21)
H2O + dUMP => Phosphate + Deoxyuridine (rxn01521; conditional)
  requires: 5'-nucleotidase (EC 3.1.3.5) OR 5-nucleotidase SurE (EC 3.1.3.5) OR Exopolyphosphatase (EC 3.6.1.11)
dCTP + Cytidine <=> CMP + H+ + dCDP (rxn01705; conditional)
  requires: Uridine kinase (EC 2.7.1.48) [C1] OR Uridine kinase (EC 2.7.1.48) OR Uridine kinase, type 2 (EC 2.7.1.48)
CDP + trdrd => H2O + dCDP + trdox (rxn06076; conditional)
  requires: (Ribonucleotide reductase of class Ia (aerobic), beta subunit (EC 1.17.4.1) AND Ribonucleotide reductase of class Ia (aerobic), alpha subunit (EC 1.17.4.1)) OR (Ribonucleotide reductase of class Ib (aerobic), alpha subunit (EC 1.17.4.1) AND Ribonucleotide reductase of class Ib (aerobic), beta subunit (EC 1.17.4.1)) OR Ribonucleotide reduction protein NrdI
dUTP + Cytidine <=> CMP + H+ + dUDP (rxn01706; conditional)
  requires: Uridine kinase (EC 2.7.1.48) [C1] OR Uridine kinase (EC 2.7.1.48) OR Uridine kinase, type 2 (EC 2.7.1.48)
H2O + H+ + Deoxycytidine => NH3 + Deoxyuridine (rxn01800; conditional)
  requires: Cytidine deaminase (EC 3.5.4.5)
5-10-Methylenetetrahydrofolate + dUMP + FADH2 <=> FAD + H+ + Tetrahydrofolate + dTMP (rxn04464; conditional)
  requires: Thymidylate synthase (FAD) (EC 2.1.1.148)
2 H2O + dCTP => PPi + NH3 + H+ + dUMP (rxn05059; conditional)
  requires: Deoxycytidine triphosphate deaminase (EC 3.5.4.30) (dUMP-forming)
NADPH + H+ + 5-10-Methylenetetrahydrofolate + dUMP <=> NADP + Tetrahydrofolate + dTMP (rxn37797; conditional)
  requires: Thymidylate synthase ThyX (EC 2.1.1.148)
NADPH + H+ + trdox <=> NADP + trdrd (rxn05289; conditional)
  requires: Thioredoxin reductase (EC 1.8.1.9)